EC 3.6.5.2: small monomeric GTPase (BRENDA) (part 9 of 9)

Protein in Sus scrofa: studied in [Yin 2008]
Natural substrates and products in Sus scrofa: RhoA activity is required for modulating cell migration and proliferation through cytoskeleton reorganization and focal adhesion formation in response to wounding [Yin 2008]
Activators (+) in Sus scrofa: heparin-binding epidermal growth factor-like growth factor (induces rapid and strong RhoA activation) [Yin 2008]; lysophosphatidic acid (induces rapid and strong RhoA activation) [Yin 2008]; wounding induces rapid and strong RhoA activation [Yin 2008]
Inhibitors (-) in Sus scrofa: Clostridium botulinum exoenzyme C3 (specific inhibitor) [Yin 2008]
Source tissue in Sus scrofa: corneal epithelial cell [Yin 2008]
Cloning in Sus scrofa: expressed in Escherichia coli BL21 cells [Yin 2008]
Names used in Sus scrofa: Rho [Yin 2008]; RhoA [Yin 2008]

Protein in Pseudomonas aeruginosa: studied in [Chopade 1997]
Natural substrates and products in Pseudomonas aeruginosa: GTP + H2O -> GDP + phosphate [Chopade 1997]
Activators (+) in Pseudomonas aeruginosa: nucleoside diphosphate kinase (truncated 12-kDa form, builds complex with Pra with increased GTP and dGTP synthesis activity and decreased CTP and UTP or dCTP and dUTP synthesis activity relative to their synthesis by uncomplexed Ndk) [Chopade 1997]; pyruvate kinase (builds complex with Pra with specific GTP synthesis activity) [Chopade 1997]
Specific activity in Pseudomonas aeruginosa: 0.0000283 µmol/min/mg (substrate GTP, pH 7.6, 25°C, 30-60 min) [Chopade 1997]
Localisation in Pseudomonas aeruginosa: membrane [Chopade 1997]
Molecular weight in Pseudomonas aeruginosa: 48000 Da (SDS-PAGE) [Chopade 1997]
Storage in Pseudomonas aeruginosa: -70°C, 50 mM Tris-HCl, 10 mM MgCl2, 1 mM dithiothreitol, 0.5% glycerol, pH 7.6, 50% glycerol [Chopade 1997]
Names used in Pseudomonas aeruginosa: PRA [Chopade 1997]

Protein in Prunus persica: diverse genes encoding fourteen PpRAB, seven PpARF/ARL/SAR, two PpROP and one PpRAN GTPases, overview [Falchi 2010]
Function in Prunus persica: evolution (monomeric GTPases belong to the RAS superfamily) [Falchi 2010]; co-ordinated differential expression of a set of genes encoding small GTPases of the ARF and RAB families which takes place during key moments of fruit development and maturation [Falchi 2010]; physiological function (small monomeric GTPases have a function in fruit development and ripening. PpARF and PpRAB of the A and D clades are putatively controlling the exocytic delivery of cell wall components and modifying enzymes) [Falchi 2010]
Source tissue in Prunus persica: fruit (differential expression dynamics of small GTPases encoding genes during fruit development and ripening, overview) [Falchi 2010]; mesocarp (transient transcriptional upregulation of PpARF genes and of PpRAB genes of the A and D clades appears to coincide with peaks of growth speed and sugar accumulation and with the final phases of ripening) [Falchi 2010]
Cloning in Prunus persica: determination of transcriptional expression profiles of monomeric GTPases, analysed by real-time quantitative reverse transcription-PCR [Falchi 2010]
Names used in Prunus persica: monomeric GTPase [Falchi 2010]; small GTPase [Falchi 2010]

Protein in Apis mellifera: studied in [Dobrin 2012]
Natural substrates and products in Apis mellifera: GTP + H2O -> GDP + phosphate [Dobrin 2012]
Function in Apis mellifera: evolution (Rac and RhoA belong to the Rho family of GTPases, small monomeric G proteins) [Dobrin 2012]; physiological function (Rac and RhoA belong to the small, monomeric G proteins of the Rho family of GTPases, that, when activated, initiate a signaling cascade that reorganizes the neuronal cytoskeleton. Rho GTPases regulate cellular morphogenesis through direct interactions with actin and microtubule-organizing proteins. Rho GTPases are cycling between the inactive GDP-bound and the active GTP-bound forms is controlled by guanine nucleotide exchange factors, GTPase activating proteins, and guanine nucleotide dissociation inhibitors) [Dobrin 2012]
Source tissue in Apis mellifera: brain (Rho GTPase activation in the worker honey bee brain) [Dobrin 2012]; mushroom body (a transient increase in Rac activity coupled with a transient decrease in RhoA activity occurs in honey bees with 4 days foraging experience compared with same-aged new foragers) [Dobrin 2012]
Names used in Apis mellifera: Rac [Dobrin 2012]; RhoA [Dobrin 2012]; small, monomeric G protein [Dobrin 2012]

Protein in Chlorocebus sabaeus: A0A0D9RRD7, A0A0D9RYP7 (A0A0D9RRD7: RhoA GTPase; A0A0D9RYP7: Rac1 GTPase) [Na 2013]
Activators (+) in Chlorocebus sabaeus: the recruited CFP-tagged RhoA on the parasitophorous vacuole membrane cannot be activated by epithelial growth factor and no translocation is observed, unlike the unassociated RhoA in the host cell cytosol that migrates to the cell membrane towards the epithelial growth factor activation spot [Na 2013]
Function in Chlorocebus sabaeus: real-time micrography of Toxoplasma gondii tachyzoites invading COS-7 cells overexpressing CFP-RhoA shows that this GTPase is recruited to the parasitophorous vacuole membrane at the very beginning of the invasion through the host cell membrane or from the cytosol [Na 2013]
Localisation in Chlorocebus sabaeus: RhoA and Rac1 GTPases from the host cell accumulate on the parasitophorous vacuole membrane, PVM, regardless of the virulence of the Toxoplasma gondii strains after invasion, and this accumulation is dependent on their GTPase activity. The decisive domains for the RhoA accumulation on the PVM include the GTP/Mg2+ binding site, the mDia effector interaction site, the G1 box, the G2 box and the G5 box, respectively, which are related to the binding of GTP for enzymatic activity and mDia for the regulation of microtubules. The recruited RhoA on the PVM is in the GTP-bound active form [Na 2013]; RhoA and Rac1 GTPases from the host cell accumulate on the parasitophorous vacuole membrane, PVM, regardless of the virulence of the Toxoplasma gondii strains after invasion, and this accumulation is dependent on their GTPase activity. The recruited Rac1 on the PVM is in the GTP-bound active form [Na 2013]
Source tissue in Chlorocebus sabaeus: COS-7 cell [Na 2013]
Names used in Chlorocebus sabaeus: Rac1 [Na 2013]; RhoA [Na 2013]; small-GTPase [Na 2013]

Protein in Oryza sativa Japonica Group: RAC1 (Q9SSX0) [Wong 2018]
Natural substrates and products in Oryza sativa Japonica Group: GTP + H2O -> GDP + phosphate [Wong 2018]
Function in Oryza sativa Japonica Group: evolution (the enzyme belongs to the Rac/ROP family small GTPases) [Wong 2018]; establishment of a plant version of a Förster resonance energy transfer (FRET) probe called Ras and interacting protein chimeric unit (Raichu) that can successfully monitor activation of the rice small GTPase OsRac1 during various defence responses in cells, protocol for visualizing spatiotemporal activity of plant Rac/ ROP GTPase in living plant cells, transfection of rice protoplasts, method, detailed overview [Wong 2018]; physiological function (small GTPases act as molecular switches that regulate various plant responses such as disease resistance, pollen tube growth, root hair development, cell wall patterning and hormone responses. Small GTPases exhibit both GDP/GTP-binding activity and GTPase activity, and work as molecular switches by cycling between GDP-bound inactive and GTP-bound active forms. Rac/ROP family small GTPases are master regulators, controlling various signalling systems in plants such as those governing pollen tube growth, root hair development, auxin signaling, and disease resistance) [Wong 2018]
Cloning in Oryza sativa Japonica Group: recombinant expression of Raichu-OsRac1 in rice protoplasts from strain C5924 with high efficiency [Wong 2018]
Names used in Oryza sativa Japonica Group: OsRac1 [Wong 2018]; Rac-like GTP-binding protein 1 (UniProt) [Wong 2018]; small GTPase [Wong 2018]

Protein in Cricetulus griseus: studied in [Goehring 1999, Dai 2011]
Natural substrates and products in Cricetulus griseus: GTP + H2O -> GDP + phosphate [Goehring 1999]
Activators (+) in Cricetulus griseus: exoenzyme S (arginine 146 essential for the stimulation of GTPase activity) [Goehring 1999]; CAPRI (a member of the GAP1 family of GTPase-activating proteins, GAPs, for small G proteins functioning as an amplitude sensor for intracellular Ca2+ levels stimulated by extracellular signals. It has a catalytic domain with dual Ras-GAP and RapGAP activities, and acts as dimer and monomer. CAPRI switches between its two GAP activities, RasGAP and Rap1GAP, mechanism, overview. Structure and activity of the C-terminal tail of Mus musclus CAPRI, activities on endogenous Rap1 in vivo of the recombinant full-length and C-terminal part of murine CAPRI in CHO cells, overview. Wild-type and monomeric CAPRI translocate to the plasma membrane similarly, but monomers are stronger RasGAPs at the membrane level) [Dai 2011]
Localisation in Cricetulus griseus: plasma membrane [Dai 2011]
Source tissue in Cricetulus griseus: CHO cell [Goehring 1999, Dai 2011]
Names used in Cricetulus griseus: Rap1 [Dai 2011]

Protein in Entamoeba histolytica: studied in [Mitra 2007]
Natural substrates and products in Entamoeba histolytica: GTP + H2O -> GDP + phosphate (Rab11 plays a central role in the transport and secretion of pathogenic factors) [Mitra 2007]
Localisation in Entamoeba histolytica: partially associated with non-acidified vesicles in the endocytic pathway, likely recycling endosomes [Mitra 2007]
Cloning in Entamoeba histolytica: production of Entamoeba histolytica transformants overexpressing EhRab11B [Mitra 2007]
Names used in Entamoeba histolytica: EhRab11B [Mitra 2007]; Rab11 [Mitra 2007]; small GTPase [Mitra 2007]

Protein in Drosophila sp. (in: flies): studied in [Bidla 2007, Kakihara 2008]
Natural substrates and products in Drosophila sp. (in: flies): crystal cell rupture after injury in Drosophila requires the JNK pathway, small GTPases and the TNF homolog Eiger [Bidla 2007]
Localisation in Drosophila sp. (in: flies): microtubule (associates with both intracellular vesicles and microtubules) [Kakihara 2008]
Source tissue in Drosophila sp. (in: flies): trachea (conversion of plasma membrane topology during epithelial tube connection requires Arf-like 3 small GTPase) [Kakihara 2008]
Post-translational modification in Drosophila sp. (in: flies): Arf-like 3 is N-terminally acetylated [Kakihara 2008]
Names used in Drosophila sp. (in: flies): small GTPase [Bidla 2007]; Arf-like 3 small GTPase [Kakihara 2008]

Protein in Gossypium hirsutum: studied in [Kim 2004]
Natural substrates and products in Gossypium hirsutum: GTP + H2O -> GDP + phosphate (GhRac1 GTPase may be a potential regulator of fiber elongation by controlling cytoskeletal assembly) [Kim 2004]
Substrates and products in Gossypium hirsutum: GTP + H2O -> GDP + phosphate [Kim 2004]
Source tissue in Gossypium hirsutum: fiber (GhRac1 is highly expressed during the elongation stage of fiber development with expression decreasing dramatically when the rate of the fiber elongation declines) [Kim 2004]
Cloning in Gossypium hirsutum: overexpression of GhRac1 in Escherichia coli [Kim 2004]
Names used in Gossypium hirsutum: GhRac1 GTPase [Kim 2004]

Protein in Mammalia: studied in [Hall 1994]
Natural substrates and products in Mammalia: GTP + H2O => GDP + phosphate [Hall 1994]
Activators (+) in Mammalia: GTPase activating protein GAP (stimulating intrinsic GTPase acitivity) [Hall 1994]; guanine nucleotide exchange factor GEF [Hall 1994]
Inhibitors (-) in Mammalia: guanine nucleotide dissociation inhibitor GDI [Hall 1994]

Protein in Bacillus subtilis: studied in [Wicker-Planquart 2008]
Localisation in Bacillus subtilis: ribosome (purified YsxC binds preferentially to the 50S subunit of Bacillus subtilis ribosomes. This interaction is modulated by nucleotides and is stronger in the presence of a nonhydrolyzable GTP analogue than with GTP. YsxC interacts with at least four ribosomal proteins from the 50S subunit. YsxC plays a role in ribosome assembly) [Wicker-Planquart 2008]
Subunits in Bacillus subtilis: x * 45000, recombinant enzyme, SDS-PAGE [Wicker-Planquart 2008]
Molecular weight in Bacillus subtilis: 45000 Da (x * 45000, recombinant enzyme, SDS-PAGE) [Wicker-Planquart 2008]
Names used in Bacillus subtilis: YsxC [Wicker-Planquart 2008]

Protein in Mus musculus C57BL/6: Terf2ip (Q91VL8), Rhoa (Q9QUI0) [Moon 2013]; Rap1b (Q99JI6) (gene Rap1b) [Kumar 2014]; Cdc42flox mice [Gerasimcik 2015]
Natural substrates and products in Mus musculus C57BL/6: GTP + H2O -> GDP + phosphate [Moon 2013, Kumar 2014, Gerasimcik 2015]; Ras-related, small GTPases act as molecular switches that control a variety of cellular processes by cycling between alternative conformational states: in the active state, they are bound with GTP, and in the inactive state, they are bound with GDP. In their active state, GTPases recognize their target effector proteins and evoke responses until GTP hydrolysis returns the switch to the off position [Moon 2013]

Protein in Dictyostelium discoideum: studied in [Seastone 1999]
Source tissue in Dictyostelium discoideum: cell culture (implicated in regulation of phagocytosis) [Seastone 1999]
Cloning in Dictyostelium discoideum: overexpression in Dictyostelium discoideum [Seastone 1999]
Names used in Dictyostelium discoideum: Rap1 (Ras-like GTPases) [Seastone 1999]

Protein in Gallus gallus: studied in [Kerr 2008]
Natural substrates and products in Gallus gallus: GTP + H2O -> GDP + phosphate (Rac-1 coordinates changes in chondrocyte phenotype and function and stimulates the maturation process essential for skeletal development) [Kerr 2008]
Source tissue in Gallus gallus: chondrocyte (small GTPase protein Rac-1 is activated with maturation and regulates cell morphology and function in chondrocytes) [Kerr 2008]
Names used in Gallus gallus: small GTPase protein Rac-1 [Kerr 2008]

Protein in Candida albicans: RHB1 (Q5ANA9) [Tsao 2009]
Natural substrates and products in Candida albicans: Rhb1 is involved in the cell wall integrity pathway via activation of mitogen-activated protein kinase Mkc1 [Tsao 2009]
Molecular weight in Candida albicans: 21100 Da (calculated from amino acid sequence) [Tsao 2009]
Names used in Candida albicans: Rhb1 [Tsao 2009]

Protein in Canis lupus familiaris: studied in [OBrien 2006]
Source tissue in Canis lupus familiaris: MDCK cell [OBrien 2006]
Names used in Canis lupus familiaris: Rac1 [OBrien 2006]

Protein in Echinococcus multilocularis: studied in [Spiliotis 2005]
Source tissue in Echinococcus multilocularis: larva [Spiliotis 2005]
Names used in Echinococcus multilocularis: EmRas [Spiliotis 2005]

Protein in Dictyostelium sp.: studied in [Charest 2007]
Natural substrates and products in Dictyostelium sp.: small GTPases are involved in chemotaxis [Charest 2007]
Names used in Dictyostelium sp.: small GTPase [Charest 2007]

Protein in Lolium temulentum: rab2 (A6YDU4) [Dombrowski 2008]
Source tissue in Lolium temulentum: seed (smGTP gene displays low levels of expression prior to harvesting and increased 12 h after harvest. Low level of expression as the seed head emerges and shows a strong induction in late to post-anthesis tissues. Surprisingly very little expression is observed in seed heads at the milk and ripe seed head stages. A low level of smGTP expression is observed in stem and leaf tissue at this stage of development) [Dombrowski 2008]
Names used in Lolium temulentum: SmGTP [Dombrowski 2008]

Protein in Claviceps purpurea: rac (B0B5Z8) [Rolke 2008]
Natural substrates and products in Claviceps purpurea: p21-activated kinase Cla4 is a major downstream partner of Rac. Rac has strong effect on hyphal morphology [Rolke 2008]
Names used in Claviceps purpurea: small GTPase Rac [Rolke 2008]

Protein in Fusarium graminearum PH-1: A0A098DKM1, A0A098E0E9, A0A2H3FHS0, A0A2H3GRH7, I1R9M1, GEM1 (Q4I2W2) (A0A098DKM1: isozyme FgRHO4; Rho GTPase isozyme FgRHO4; A0A098E0E9: isozyme FgRHO2; Rho GTPase isozyme FgRHO2; A0A2H3FHS0: isozyme FgRac1; Rho GTPase isozyme FgRac1; A0A2H3GRH7: isozyme FgRHO3; Rho GTPase isozyme FgRHO3; I1R9M1: isozyme FgCdc42; Rho GTPase isozyme FgCdc42; GEM1 (Q4I2W2): isozyme FgRHO1; Rho GTPase isozyme FgRHO1) [Zhang 2013]
Natural substrates and products in Fusarium graminearum PH-1: GTP + H2O -> GDP + phosphate [Zhang 2013]
Substrates and products in Fusarium graminearum PH-1: FgRac1 interacts with the PBD domain of FgCla4 [Zhang 2013]

Protein in Schizosaccharomyces pombe 972: alp41 (Q09767) (gene alp41) [Mori 2013]
Natural substrates and products in Schizosaccharomyces pombe 972: GTP + H2O -> GDP + phosphate [Mori 2013]; Alp41 GTPase interacts with cofactor C, but with cofactor D, Alp1D, only when bound to GDP [Mori 2013]

Protein in Escherichia coli EF-Tu: EF-Tu [Bourne 1991]
Natural substrates and products in Escherichia coli EF-Tu: GTP + H2O => GDP + phosphate (unidirectional cycle in which exchange of GDP for GTP turns on a switch and GTP hydrolysis turns it off) [Bourne 1991]

Protein in Aplysia sp.: studied in [Hall 1994]
Natural substrates and products in Aplysia sp.: GTP + H2O => GDP + phosphate [Hall 1994]

Protein in Pseudomonas aeruginosa 8830: studied in [Chopade 1997]
Natural substrates and products in Pseudomonas aeruginosa 8830: GTP + H2O -> GDP + phosphate [Chopade 1997]

Protein in Campylobacter jejuni: studied in [Krause-Gruszczynska 2007]
Natural substrates and products in Campylobacter jejuni: Campylobacter jejuni invade host target cells by a unique mechanism and the activation of the Rho GTPase members Rac1 and Cdc42 play a crucial role in this entry process [Krause-Gruszczynska 2007]

Protein in Escherichia coli A19: studied in [Kimura 2008]
Substrates and products in Escherichia coli A19: GTP + H2O -> GDP + phosphate [Kimura 2008]

Protein in Saccharomyces cerevisiae BY4742: studied in [Stroupe 2012]
Substrates and products in Saccharomyces cerevisiae BY4742: vacuole fusion assays [Stroupe 2012]

Protein in Mus musculus C57BL/6J: Arf6 (P62331) [Miura 2017]
Natural substrates and products in Mus musculus C57BL/6J: GTP + H2O -> GDP + phosphate [Miura 2017]

Protein in Drosophila melanogaster w1118: Rap1 (P08645) [Yang 2016]
Natural substrates and products in Drosophila melanogaster w1118: GTP + H2O -> GDP + phosphate [Yang 2016]

Protein in Oryza sativa Japonica Group C5924: RAC1 (Q9SSX0) [Wong 2018]
Natural substrates and products in Oryza sativa Japonica Group C5924: GTP + H2O -> GDP + phosphate [Wong 2018]

References:
[Seastone 1999] Seastone, D.J.; Zhang, L.; Buczynski, G.; Rebstein, P.; Weeks, G.; Spiegelman, G.; Cardelli, J. The small Mr Ras-like GTPase Rap1 and the phospholipase C pathway act to regulate phagocytosis in Dictyostelium discoideum (1999), Mol. Biol. Cell, 10, 393-406.
[Bourne 1991] Bourne, H.R.; Sanders, D.A.; McCormick, F. The GTPase superfamily: conserved structure and molecular mechanism (1991), Nature, 349, 117-127.
[Hall 1994] Hall, A. Small GTP-binding proteins and the regulation of the actin cytoskeleton (1994), Annu. Rev. Cell Biol., 10, 31-54.
[Chopade 1997] Chopade, B.A.; Shankar, S.; Sundin, G.W.; Mukhopadhyay, S.; Chakrabarty, A.M. Characterization of membrane-associated Pseudomonas aeruginosa Ras-like protein Pra, a GTP-binding protein that forms complexes with truncated nucleoside diphosphate kinase and pyruvate kinase to modulate GTP synthesis (1997), J. Bacteriol., 179, 2181-2188.
[Goehring 1999] Goehring, U.M.; Schmidt, G.; Pederson, K.J.; Aktories, K.; Barbieri, J.T. The N-terminal domain of Pseudomonas aeruginosa exoenzyme S is a GTPase-activating protein for Rho GTPases (1999), J. Biol. Chem., 274, 36369-36372.
[Kim 2004] Kim, H.J.; Triplett, B.A. Characterization of GhRac1 GTPase expressed in developing cotton (Gossypium hirsutum L.) fibers (2004), Biochim. Biophys. Acta, 1679, 214-221.
[OBrien 2006] OBrien, L.E.; Yu, W.; Tang, K.; Jou, T.S.; Zegers, M.M.; Mostov, K.E. Morphological and biochemical analysis of Rac1 in three-dimensional epithelial cell cultures (2006), Methods Enzymol., 406, 676-691.
[Spiliotis 2005] Spiliotis, M.; Tappe, D.; Brueckner, S.; Moesch, H.U.; Brehm, K. Molecular cloning and characterization of Ras- and Raf-homologues from the fox-tapeworm Echinococcus multilocularis (2005), Mol. Biochem. Parasitol., 139, 225-237.
[Mitra 2007] Mitra, B.N.; Saito-Nakano, Y.; Nakada-Tsukui, K.; Sato, D.; Nozaki, T. Rab11B small GTPase regulates secretion of cysteine proteases in the enteric protozoan parasite Entamoeba histolytica (2007), Cell. Microbiol., 9, 2112-2125.
[Charest 2007] Charest, P.G.; Firtel, R.A. Big roles for small GTPases in the control of directed cell movement (2007), Biochem. J., 401, 377-390.
[Krause-Gruszczynska 2007] Krause-Gruszczynska, M.; Rohde, M.; Hartig, R.; Genth, H.; Schmidt, G.; Keo, T.; Koenig, W.; Miller, W.G.; Konkel, M.E.; Backert, S. Role of the small Rho GTPases Rac1 and Cdc42 in host cell invasion of Campylobacter jejuni (2007), Cell. Microbiol., 9, 2431-2444.
[Kerr 2008] Kerr, B.A.; Otani, T.; Koyama, E.; Freeman, T.A.; Enomoto-Iwamoto, M. Small GTPase protein Rac-1 is activated with maturation and regulates cell morphology and function in chondrocytes (2008), Exp. Cell Res., 314, 1301-1312.
[Wicker-Planquart 2008] Wicker-Planquart, C.; Foucher, A.E.; Louwagie, M.; Britton, R.A.; Jault, J.M. Interactions of an essential Bacillus subtilis GTPase, YsxC, with ribosomes (2008), J. Bacteriol., 190, 681-690.
[Bidla 2007] Bidla, G.; Dushay, M.S.; Theopold, U. Crystal cell rupture after injury in Drosophila requires the JNK pathway, small GTPases and the TNF homolog Eiger (2007), J. Cell Sci., 120, 1209-1215.
[Dombrowski 2008] Dombrowski, J.E.; Baldwin, J.C.; Martin, R.C. Cloning and characterization of a salt stress-inducible small GTPase gene from the model grass species Lolium temulentum (2008), J. Plant Physiol., 165, 651-661.
[Kakihara 2008] Kakihara, K.; Shinmyozu, K.; Kato, K.; Wada, H.; Hayashi, S. Conversion of plasma membrane topology during epithelial tube connection requires Arf-like 3 small GTPase in Drosophila (2008), Mech. Dev., 125, 325-336.
[Rolke 2008] Rolke, Y.; Tudzynski, P. The small GTPase Rac and the p21-activated kinase Cla4 in Claviceps purpurea: interaction and impact on polarity, development and pathogenicity (2008), Mol. Microbiol., 68, 405-423.
[Tsao 2009] Tsao, C.C.; Chen, Y.T.; Lan, C.Y. A small G protein Rhb1 and a GTPase-activating protein Tsc2 involved in nitrogen starvation-induced morphogenesis and cell wall integrity of Candida albicans (2009), Fungal Genet. Biol., 46, 126-136.
[Yin 2008] Yin, J.; Lu, J.; Yu, F.S. Role of small GTPase Rho in regulating corneal epithelial wound healing (2008), Invest. Ophthalmol. Vis. Sci., 49, 900-909.
[Kimura 2008] Kimura, T.; Takagi, K.; Hirata, Y.; Hase, Y.; Muto, A.; Himeno, H. Ribosome-small-subunit-dependent GTPase interacts with tRNA-binding sites on the ribosome (2008), J. Mol. Biol., 381, 467-477.
[Dai 2011] Dai, Y.; Walker, S.A.; de Vet, E.; Cook, S.; Welch, H.C.; Lockyer, P.J. Ca2+-dependent monomer and dimer formation switches CAPRI Protein between Ras GTPase-activating protein (GAP) and RapGAP activities (2011), J. Biol. Chem., 286, 19905-19916.
[Falchi 2010] Falchi, R.; Cipriani, G.; Marrazzo, T.; Nonis, A.; Vizzotto, G.; Ruperti, B. Identification and differential expression dynamics of peach small GTPases encoding genes during fruit development and ripening (2010), J. Exp. Bot., 61, 2829-2842.
[Dobrin 2012] Dobrin, S.E.; Fahrbach, S.E. Rho GTPase activity in the honey bee mushroom bodies is correlated with age and foraging experience (2012), J. Insect Physiol., 58, 228-234.
[Stroupe 2012] Stroupe, C. The yeast vacuolar Rab GTPase Ypt7p has an activity beyond membrane recruitment of the homotypic fusion and protein sorting-Class C Vps complex (2012), Biochem. J., 443, 205-211.
[Na 2013] Na, R.H.; Zhu, G.H.; Luo, J.X.; Meng, X.J.; Cui, L.; Peng, H.J.; Chen, X.G.; Gomez-Cambronero, J. Enzymatically active Rho and Rac small-GTPases are involved in the establishment of the vacuolar membrane after Toxoplasma gondii invasion of host cells (2013), BMC Microbiol., 13, 125.
[Zhang 2013] Zhang, C.; Wang, Y.; Wang, J.; Zhai, Z.; Zhang, L.; Zheng, W.; Zheng, W.; Yu, W.; Zhou, J.; Lu, G.; Shim, W.B.; Wang, Z. Functional characterization of Rho family small GTPases in Fusarium graminearum (2013), Fungal Genet. Biol., 61, 90-99.
[Moon 2013] Moon, M.Y.; Kim, H.J.; Kim, J.G.; Lee, J.Y.; Kim, J.; Kim, S.C.; Choi, I.G.; Kim, P.H.; Park, J.B. Small GTPase Rap1 regulates cell migration through regulation of small GTPase RhoA activity in response to transforming growth factor-beta1 (2013), J. Cell. Physiol., 228, 2119-2126.
[Kumar 2014] Kumar, S.; Xu, J.; Kumar, R.S.; Lakshmikanthan, S.; Kapur, R.; Kofron, M.; Chrzanowska-Wodnicka, M.; Filippi, M.D. The small GTPase Rap1b negatively regulates neutrophil chemotaxis and transcellular diapedesis by inhibiting Akt activation (2014), J. Exp. Med., 211, 1741-1758.
[Gerasimcik 2015] Gerasimcik, N.; Dahlberg, C.I.; Baptista, M.A.; Massaad, M.J.; Geha, R.S.; Westerberg, L.S.; Severinson, E. The Rho GTPase Cdc42 is essential for the activation and function of mature B cells (2015), J. Immunol., 194, 4750-4758.
[Mori 2013] Mori, R.; Toda, T. The dual role of fission yeast Tbc1/cofactor C orchestrates microtubule homeostasis in tubulin folding and acts as a GAP for GTPase Alp41/Arl2 (2013), Mol. Biol. Cell, 24; 1713-24, S1-8.
[Miura 2017] Miura, Y.; Kanaho, Y. ACAP3, the GTPase-activating protein specific to the small GTPase Arf6, regulates neuronal migration in the developing cerebral cortex (2017), Biochem. Biophys. Res. Commun., 493, 1089-1094 .
[Yang 2016] Yang, D.; Roh, S.; Jeong, S. The axon guidance function of Rap1 small GTPase is independent of PlexA RasGAP activity in Drosophila (2016), Dev. Biol., 418, 258-267 .
[Wong 2018] Wong, H.; Akamatsu, A.; Wang, Q.; Higuchi, M.; Matsuda, T.; Okuda, J.; Kosami, K.; Inada, N.; Kawasaki, T.; Kaneko-Kawano, T.; Nagawa, S.; Tan, L.; Kawano, Y.; Shimamoto, K. In vivo monitoring of plant small GTPase activation using a Foerster resonance energy transfer biosensor (2018), Plant Methods, 14, 56 .